Ligand: loratadine
Type: synthetic organic, approved drug

Targets:
B0AT2 [SLC6A15] (inhibitor, inhibition, selective; pIC50 5.4; human; PMID 25318072)
H1 receptor [HRH1] (antagonist, selective; pKi 7.4; human; PMID 15771458)
TRPV2 [TRPV2] (channel blocker, inhibition, selective; pIC50 5.5; human; PMID 35714693)